CAD (Homo sapiens): relations recorded in Comparative Toxicogenomics Database
Gene-to-gene relations here were derived automatically, often by joining two papers through a shared chemical. They need not mean that one gene acts on the other.

CAD has its expression controlled by BIN1 [PMID 21447800]; FGF2 [PMID 37664457]; INS [PMID 28628672]; TP53 [PMID 15016801].
CAD has its state changed by ADIPOQ [PMID 16675542, 19081562]; AKR1C3 [PMID 16675542, 19010312, 20036328]; BMP15 [PMID 16675542, 22366471]; BMP2 [PMID 16675542, 23313114]; CGA [PMID 16675542, 19501113, 20378682, 22451503]; CGB3 [PMID 8263139, 16675542, 18191855, 19368227, 20130263, 22429990 and 2 more]; CGB5 [PMID 8263139, 16675542, 18191855, 19368227, 20130263, 22429990 and 2 more]; CGB8 [PMID 8263139, 16675542, 18191855, 19368227, 20130263, 22429990 and 2 more]; COMT [PMID 15288375, 16675542]; CXCL8 [PMID 25435355, 28238931]; CYP19A1 [PMID 9435150, 16024248, 16030167, 16054388, 16569475, 16675542 and 4 more]; CYP1A1 [PMID 16675542, 31374317]; CYP2C19 [PMID 9714305, 16675542]; ESR1 [PMID 16061840, 16675542]; ESRRA [PMID 16675542, 20351196]; FGF8 [PMID 16675542]; FGF9 [PMID 16675542, 22798350]; FSHB [PMID 8263139, 16675542, 17028438, 18535249, 19081562, 19501113 and 12 more]; GDF9 [PMID 16675542, 22366471]; HSD17B1 [PMID 16054388, 16675542, 18855374]; HSD17B12 [PMID 16166196, 16675542, 17280614, 17641292]; HSD17B2 [PMID 16054388, 16675542]; HSD17B4 [PMID 16054388, 16675542]; HSD17B7 [PMID 16054388, 16675542]; HSPA1A [PMID 25435355, 31730894].
CAD has its state changed by IGF1 [PMID 16675542, 17656051, 19081562, 21239528, 21315524, 22798350 and 2 more]; IGF2 [PMID 16675542, 24055520]; LHB [PMID 8263139, 16675542, 19394185, 23433069]; NAMPT [PMID 16675542, 23315983]; OGA; PRL [PMID 2943108, 12650681, 16675542]; SELENBP1 [PMID 16675542, 29255262]; SULT1E1 [PMID 16675542]; TGFB1 [PMID 16675542, 18635743]; TNF [PMID 16030167, 16675542].
CAD is affected by 17beta-estradiol [PMID 16675542, 23019147, 27026707, 31614463]; 2,2',4,4'-Tetrabromodiphenyl ether [PMID 31675489]; 2,3,7,8-tetrachlorodibenzodioxine [PMID 16675542]; 2,4,6-tribromophenol [PMID 31675489]; 2,4-dibromophenyl 2,4,6-tribromophenyl ether [PMID 31675489]; 2-palmitoylglycerol [PMID 37199045]; 3,3',5,5'-tetrabromobisphenol A [PMID 31675489]; 3-isobutyl-1-methyl-7H-xanthine [PMID 28628672]; 5-fluorouracil; Arsenic Trioxide [PMID 20458559]; CGP 52608 [PMID 28238834]; FR900359 [PMID 37730182]; N(alpha)-methyl-L-tryptophan [PMID 31054353]; acrolein [PMID 32699268]; aflatoxin B1 [PMID 27153756]; all-trans-retinoic acid [PMID 33167477]; alpha-pinene [PMID 32699268]; aristolochic acid A [PMID 33212167]; belinostat [PMID 19606018]; benzo[a]pyrene [PMID 25435355, 32234424]; bisphenol A [PMID 21277958, 31675489, 37567409]; bisphenol F [PMID 28628672, 34186270]; caffeine [PMID 35688186]; cisplatin [PMID 21858171]; cobalt dichloride [PMID 19320972].
CAD is affected by copper(II) sulfate [PMID 19549813]; decabromodiphenyl ether [PMID 31675489]; dexamethasone [PMID 28628672]; dicrotophos [PMID 28302478]; dimethyl sulfoxide [PMID 16675542]; dioxygen [PMID 26516004]; enzyme inhibitor [PMID 23301498]; fulvestrant [PMID 16675542]; indometacin [PMID 28628672]; ivermectin [PMID 32959892]; leflunomide [PMID 28988120]; methyl methanesulfonate [PMID 23649840]; ozone [PMID 32699268]; piroxicam [PMID 21858171]; potassium chromate [PMID 22714537]; quercetin [PMID 21632981]; ribonucleotide; silicon dioxide [PMID 34973136]; sodium arsenite [PMID 20371982, 34032870]; sunitinib [PMID 31533062]; trichostatin A [PMID 19606018]; valproic acid [PMID 29154799]; volatile organic compound [PMID 32699268].
CAD is in a complex with AHR; ARNT; ESR1; RORA; SP1.